neocarrabiose (cpd23891) in ModelSEED biochemistry

formula C12H20O10, charge 0, mass 324.0; SMILES OC[C@H]1OC(O)[C@H](O)[C@@H](O[C@H]2O[C@@H]3CO[C@@H]([C@H]3O)[C@H]2O)[C@H]1O; InChIKey JWMBOBQNPBCYER-YCSXVPLMSA-N

MetaCyc CPD-13458

Formed in:
- H2O + neocarratetraose 4-O-sulfate <=> 3,6-anhydro-alpha-D-galactopyranosyl-(1->3)-4-O-sulfo-D-galactose + neocarrabiose (rxn22903, EC 3.2.1.-)
- H2O + 3,6-anhydro-alpha-D-galactopyranosyl-(1->3)-4-O-sulfo-D-galactose => Sulfate + H+ + neocarrabiose (rxn22907, EC 3.1.6.-)